N-Acetylarylamine (cpd01676) in ModelSEED biochemistry

formula C8H9NO, charge 0, mass 135.0; SMILES CC(=O)Nc1ccccc1; InChIKey FZERHIULMFGESH-UHFFFAOYSA-N

Synonyms: N-phenylacetamide; Acetanilide; N-Phenylacetamide; acetamidobenzene; acetanilid; acetic acid anilide

KEGG C07565; MetaCyc N-ACETYLARYLAMINE

Formed in:
- Acetyl-CoA + Aniline <=> CoA + N-Acetylarylamine (rxn01719, EC 2.3.1.5)
- Acetyl-CoA + 5 H+ + Aryl-Amines <=> CoA + N-Acetylarylamine (rxn19196, EC 2.3.1.5)